Regulon: Purine regulon
Species: Bacillus licheniformis DSM 13
Database: RegPrecise 3
Biological process: Purine metabolism
Effector: Adenine; Guanine
Regulator family: RF00167
Regulog: Purine - Bacillales
Regulator type: RNA regulatory element
Size: 16 genes in 4 operons
Method: comparative genomics reconstruction; positions are relative to the first gene's start codon

Regulated operons:
- pbuG. Element: GTAATTTAAAAAAGA... at -233 (score 83.9). Genes: pbuG (BLi00688): Hypoxanthine/guanine permease PbuG.
- nupG. Element: AATAATAGAAGCCCA... at -235 (score 84.8). Genes: nupG (BLi04195): Nucleoside permease NupG.
- purE-purK-purB-purC-purS-purQ-purL-purF-purM-purN-purH-purD. Element: ATGACATGAAAACAC... at -238 (score 82.9). Genes: purE (BLi00693): Phosphoribosylaminoimidazole carboxylase catalytic subunit (EC 4.1.1.21); purK (BLi00694): Phosphoribosylaminoimidazole carboxylase ATPase subunit (EC 4.1.1.21); purB (BLi00695): Adenylosuccinate lyase (EC 4.3.2.2); purC (BLi00696): Phosphoribosylaminoimidazole-succinocarboxamide synthase (EC 6.3.2.6); purS (BLi00697): Phosphoribosylformylglycinamidine synthase, PurS subunit (EC 6.3.5.3); purQ (BLi00698): Phosphoribosylformylglycinamidine synthase, glutamine amidotransferase subunit (EC 6.3.5.3); purL (BLi00699): Phosphoribosylformylglycinamidine synthase, synthetase subunit (EC 6.3.5.3); purF (BLi00700): Amidophosphoribosyltransferase (EC 2.4.2.14); purM (BLi00701): Phosphoribosylformylglycinamidine cyclo-ligase (EC 6.3.3.1); purN (BLi00702): Phosphoribosylglycinamide formyltransferase (EC 2.1.2.2); purH (BLi00703): IMP cyclohydrolase (EC 3.5.4.10) / Phosphoribosylaminoimidazolecarboxamide formyltransferase (EC 2.1.2.3); purD (BLi00704): Phosphoribosylamine--glycine ligase (EC 6.3.4.13).
- xpt-pbuX. Element: TAATTTGATACATTA... at -219 (score 85.2). Genes: xpt (BLi02348): Xanthine phosphoribosyltransferase (EC 2.4.2.22); pbuX (BLi02347): Xanthine permease.
